Organism: Streptococcus thermophilus (strain ATCC BAA-250 / LMG 18311)

Sub-pathway: AMP from ADP
Step 1 of 1: Adenylate kinase, gene adk (stu1913), UniProt Q5M2D4, EC 2.7.4.3
  AMP + ATP = 2 ADP [RHEA:12973]
  Location: Cytoplasm
  Function: Catalyzes the reversible transfer of the terminal phosphate group between ATP and AMP. Plays an important role in cellular energy homeostasis and in adenine nucleotide metabolism.
  Evidence for the pathway: by sequence model

Sub-pathway: AMP from adenine
Step 1 of 1: Adenine phosphoribosyltransferase, gene apt (stu1223), UniProt Q5M3Y6, EC 2.4.2.7
  AMP + diphosphate = 5-phospho-alpha-D-ribose 1-diphosphate + adenine [RHEA:16609]
  Location: Cytoplasm
  Evidence for the pathway: by sequence model

Pathway: AMP biosynthesis via salvage pathway (purine metabolism) in Streptococcus thermophilus (strain ATCC BAA-250 / LMG 18311).
